# plexins
Organism: Homo sapiens
Source: HPMR, functional category of intercellular communication
Parent category: receptor

Members (9):
- PLXNA1, PLXNA2, PLXNA3, PLXNA4, PLXNB1, PLXNB2, PLXNB3, PLXNC1, PLXND1